LRP-PS1 complex
Rattus norvegicus, CORUM

Low density lipoprotein receptor-related protein (LRP) colocalizes and interacts with endogenous PS1 using coimmunoprecipitation, a pull-down assay, and fluorescence lifetime imaging microscopy. LRP is a competitive substrate of the amyloid precursor protein (APP) for gamma-secretase. No exact LRP gene is given in paper. As LRP4 is expressed in different regions of the brain, mainly in the olfactory bulb, at lower level in the cerebral cortex and hippocampus, this subunit is used for annotation.

Functions: gamma-secretase complex
Cell line: brain cells
Purification: coimmunoprecipitation; fluorescence technologies; pull down
Reference: PMID 15917251

Subunits (2):
- Lrp4 (LDL receptor related protein 4): Low-density lipoprotein receptor-related protein 4
- Psen1 (presenilin 1): Presenilin-1
